MNXR116693: reaction in the MetaNetX namespace

Reaction: 6-hydroxy-2-[hydroxy-(4-hydroxyphenyl)methyl]-1-benzofuran-3-one (MNXM12632) + Acceptor (MNXM8975) + H2O (WATER) = a reduced two electron carrier (MNXM36) + 2-[hydroperoxy(4-hydroxyphenyl)methyl]-6-hydroxy-1-benzofuran-3-one (MNXM9014)
Not balanced or not checked.
Compounds:
- 6-hydroxy-2-[hydroxy-(4-hydroxyphenyl)methyl]-1-benzofuran-3-one (MNXM12632; metacycM:CPD-12033), C15H12O5, charge 0, SMILES O=C1C2=CC=C(O)C=C2OC1C(O)C1=CC=C(O)C=C1
- Acceptor (MNXM8975; keggC:C00028)
- H2O (WATER; mnx:WATER), H2O, charge 0, SMILES [H]O[H]
- a reduced two electron carrier (MNXM36; metacycM:Donor-H2), H4*, charge 0, SMILES [H][*]([H])([H])[H]
- 2-[hydroperoxy(4-hydroxyphenyl)methyl]-6-hydroxy-1-benzofuran-3-one (MNXM9014; metacycM:CPD-12032), C15H12O6, charge 0, SMILES O=C1C2=CC=C(O)C=C2OC1C(OO)C1=CC=C(O)C=C1
EC numbers: 1.11.2

The same reaction in each source database:
- MetaCyc RXN-11085: 2-[hydroperoxy(4-hydroxyphenyl)methyl]-6-hydroxy-1-benzofuran-3-one + a reduced two electron carrier => 6-hydroxy-2-[hydroxy-(4-hydroxyphenyl)methyl]-1-benzofuran-3-one + H2O + an oxidized electron carrier
- ModelSEED rxn42780: phenoxy radical VI + Donor-H2 = H2O + Acceptor + phenoxy radical VIII
